# Phosphoenolpyruvate
KEGG compound C00074
Also called: Phosphoenolpyruvic acid; PEP

## Properties
Formula: C3H5O6P
Exact mass: 167.9824
Mol weight: 168.04

## Reactions
ATP + Pyruvate + H2O <=> AMP + Phosphoenolpyruvate + Orthophosphate (R00199, EC 2.7.9.2)
ATP + Pyruvate <=> ADP + Phosphoenolpyruvate (R00200, EC 2.7.1.40)
ATP + Pyruvate + Orthophosphate <=> AMP + Phosphoenolpyruvate + Diphosphate (R00206, EC 2.7.9.1)
Phosphoenolpyruvate + H2O <=> Pyruvate + Orthophosphate (R00208, EC 3.1.3.60)
ATP + Oxaloacetate <=> ADP + Phosphoenolpyruvate + CO2 (R00341, EC 4.1.1.49)
Orthophosphate + Oxaloacetate <=> H2O + Phosphoenolpyruvate + CO2 (R00345, EC 4.1.1.31)
Diphosphate + Oxaloacetate <=> Orthophosphate + Phosphoenolpyruvate + CO2 (R00346, EC 4.1.1.38)
GTP + Pyruvate <=> GDP + Phosphoenolpyruvate (R00430, EC 2.7.1.40)
GTP + Oxaloacetate <=> GDP + Phosphoenolpyruvate + CO2 (R00431, EC 4.1.1.32)
CTP + Pyruvate <=> CDP + Phosphoenolpyruvate (R00572, EC 2.7.1.40)
2-Phospho-D-glycerate <=> Phosphoenolpyruvate + H2O (R00658, EC 4.2.1.11)
UTP + Pyruvate <=> UDP + Phosphoenolpyruvate (R00659, EC 2.7.1.40)
Phosphoenolpyruvate + UDP-N-acetyl-alpha-D-glucosamine <=> UDP-N-acetyl-3-(1-carboxyvinyl)-D-glucosamine + Orthophosphate (R00660, EC 2.5.1.7)
Phosphoenolpyruvate <=> 3-Phosphonopyruvate (R00661, EC 5.4.2.9)
ITP + Pyruvate <=> IDP + Phosphoenolpyruvate (R00724, EC 2.7.1.40)
ITP + Oxaloacetate <=> IDP + Phosphoenolpyruvate + CO2 (R00726, EC 4.1.1.32)
Phosphoenolpyruvate + Glycerone <=> Pyruvate + Glycerone phosphate (R01012, EC 2.7.1.121)
dATP + Pyruvate <=> dADP + Phosphoenolpyruvate (R01138, EC 2.7.1.40)
N-Acetylneuraminate + Orthophosphate <=> N-Acetyl-D-mannosamine + Phosphoenolpyruvate + H2O (R01804, EC 2.5.1.56)
Phosphoenolpyruvate + D-Erythrose 4-phosphate + H2O <=> 2-Dehydro-3-deoxy-D-arabino-heptonate 7-phosphate + Orthophosphate (R01826, EC 2.5.1.54)
dGTP + Pyruvate <=> dGDP + Phosphoenolpyruvate (R01858, EC 2.7.1.40)
Nucleoside triphosphate + Pyruvate <=> NDP + Phosphoenolpyruvate (R02320, EC 2.7.1.40)
Phosphoenolpyruvate + Protein histidine <=> Pyruvate + Protein N(pi)-phospho-L-histidine (R02628, EC 2.7.3.9)
N-Acylneuraminate 9-phosphate + Orthophosphate <=> N-Acyl-D-mannosamine 6-phosphate + Phosphoenolpyruvate + H2O (R02769, EC 2.5.1.57)
3-Deoxy-D-manno-octulosonate 8-phosphate + Orthophosphate <=> Phosphoenolpyruvate + D-Arabinose 5-phosphate + H2O (R03254, EC 2.5.1.55)
Phosphoenolpyruvate + Shikimate 3-phosphate <=> Orthophosphate + 5-O-(1-Carboxyvinyl)-3-phosphoshikimate (R03460, EC 2.5.1.19)
N-Acetylneuraminate 9-phosphate + Orthophosphate <=> N-Acetyl-D-mannosamine 6-phosphate + Phosphoenolpyruvate + H2O (R04435, EC 2.5.1.56, 2.5.1.57)
Iminoerythrose 4-phosphate + Phosphoenolpyruvate + H2O <=> AminoDAHP + Orthophosphate (R06591)
(2R)-O-Phospho-3-sulfolactate <=> Sulfite + Phosphoenolpyruvate (R07476, EC 4.4.1.19)
Phosphoenolpyruvate + D-Man-beta-(1->4)-GlcA-beta-(1->2)-D-Man-alpha-(1->3)-D-Glc-beta-(1->4)-D-Glc-alpha-1-diphospho-ditrans,octacis-undecaprenol <=> 4,6-CH3(COO-)C-D-Man-beta-(1->4)-D-GlcA-beta-(1->2)-D-Man-alpha-(1->3)-D-Glc-beta-(1->4)-D-Glc-alpha-1-diphospho-ditrans,octacis-undecaprenol + Orthophosphate (R09760, EC 2.5.1.95)
2,4-Bis(acetamido)-2,4,6-trideoxy-beta-L-altropyranose + Phosphoenolpyruvate + H2O <=> Pseudaminic acid + Orthophosphate (R09841, EC 2.5.1.97)
2,4-Diacetamido-2,4,6-trideoxy-D-mannopyranose + Phosphoenolpyruvate + H2O <=> N,N'-Diacetyllegionaminate + Orthophosphate (R10304, EC 2.5.1.101)
Phosphoenolpyruvate + D-Mannose 6-phosphate + H2O <=> 3-Deoxy-D-glycero-D-galacto-non-2-ulopyranosonate 9-phosphate + Orthophosphate (R11439, EC 2.5.1.132)
2,4-Diacetamido-2,4,6-trideoxy-beta-L-gulose + Phosphoenolpyruvate + H2O <=> 5,7-Diacetamido-3,5,7,9-tetradeoxy-L-glycero-D-galacto-non-2-ulosonic acid + Orthophosphate (R12565, EC 2.5.1.-)
2-Acetamido-4-(D-alanylamino)-2,4,6-trideoxy-D-mannopyranose + Phosphoenolpyruvate + H2O <=> 5-N-Acetyl-7-N-(D-alanyl)-legionaminic acid + Orthophosphate (R12567, EC 2.5.1.-)
Phosphoenolpyruvate + GTP <=> Enolpyruvoyl-2-diphospho-5'-guanosine + Diphosphate (R12646, EC 2.7.7.105)

## Pathways
Glycolysis / Gluconeogenesis (map00010)
Citrate cycle (TCA cycle) (map00020)
Phenylalanine, tyrosine and tryptophan biosynthesis (map00400)
Phosphonate and phosphinate metabolism (map00440)
Pyruvate metabolism (map00620)
Methane metabolism (map00680)
Carbon fixation in photosynthetic organisms (map00710)
Carbon fixation pathways in prokaryotes (map00720)
Biosynthesis of various alkaloids (map00996)
Biosynthesis of various antibiotics (map00998)
Biosynthesis of various plant secondary metabolites (map00999)
Biosynthesis of plant secondary metabolites (map01060)
Biosynthesis of phenylpropanoids (map01061)
Biosynthesis of terpenoids and steroids (map01062)
Biosynthesis of alkaloids derived from shikimate pathway (map01063)
Biosynthesis of plant hormones (map01070)
Metabolic pathways (map01100)
Biosynthesis of secondary metabolites (map01110)
Microbial metabolism in diverse environments (map01120)
Carbon metabolism (map01200)
Biosynthesis of amino acids (map01230)
Biosynthesis of cofactors (map01240)
Phosphotransferase system (PTS) (map02060)
Glucagon signaling pathway (map04922)
Proximal tubule bicarbonate reclamation (map04964)
Central carbon metabolism in cancer (map05230)

## Modules
Glycolysis (Embden-Meyerhof pathway), glucose => pyruvate (M00001)
Glycolysis, core module involving three-carbon compounds (M00002)
Gluconeogenesis, oxaloacetate => fructose-6P (M00003)
Shikimate pathway, phosphoenolpyruvate + erythrose-4P => chorismate (M00022)
CAM (Crassulacean acid metabolism), dark (M00168)
CAM (Crassulacean acid metabolism), light (M00169)
C4-dicarboxylic acid cycle, phosphoenolpyruvate carboxykinase type (M00170)
C4-dicarboxylic acid cycle, NAD - malic enzyme type (M00171)
C4-dicarboxylic acid cycle, NADP - malic enzyme type (M00172)
Reductive citrate cycle (Arnon-Buchanan cycle) (M00173)
Formaldehyde assimilation, serine pathway (M00346)
Coenzyme M biosynthesis (M00358)
Dicarboxylate-hydroxybutyrate cycle (M00374)
Fosfomycin biosynthesis, phosphoenolpyruvate => fosfomycin (M00903)

## Networks
Citrate cycle and pyruvate metabolism (nt06031)
Human papillomavirus (HPV) (nt06166)

## Cross-references
CAS: 138-08-9
PubChem: 3374
ChEBI: 18021 44897
KNApSAcK: C00000798
PDB-CCD: PEP[PDBj]
J-GLOBAL: J9.706C
